# phagosome assembly factor 1
KEGG ortholog K27411
Symbol: PHAF1

## Functional classification
* KEGG Orthology (KO) > Brite Hierarchies > Protein families: genetic information processing > Membrane trafficking
* Membrane trafficking > Autophagy > Other autophagy associated proteins > Others

## Genes in model organisms
* Homo sapiens (human): PHAF1
* Mus musculus (house mouse): Phaf1
* Drosophila melanogaster (fruit fly): CG7083
* Caenorhabditis elegans (nematode): T01G9.2
* Arabidopsis thaliana (thale cress): AT3G51130
* Rattus norvegicus (rat): Phaf1
* Danio rerio (zebrafish): phaf1
* Oryza sativa japonica (Japanese rice): 4342057

## References
* Kojima W et al. Mammalian BCAS3 and C16orf70 associate with the phagophore assembly site in response to selective and non-selective autophagy. Autophagy 17:2011-2036 (2021) PMID:33499712
